# limbic system-associated membrane protein
KEGG ortholog K06772
Symbol: LSAMP, LAMP

Functional classification
  KEGG Orthology (KO) > Brite Hierarchies > Protein families: signaling and cellular processes > Cell adhesion molecules
  Cell adhesion molecules > Immunoglobulin superfamily > IgLON family

Genes in model organisms
  Homo sapiens (human): LSAMP
  Mus musculus (house mouse): Lsamp
  Rattus norvegicus (rat): Lsamp
  Danio rerio (zebrafish): lsamp

References
  Pimenta AF et al. cDNA cloning and structural analysis of the human limbic-system-associated membrane protein (LAMP). Gene 170:189-95 (1996) PMID:8666243
  Must A et al. Association of limbic system-associated membrane protein (LSAMP) to male completed suicide. BMC Med Genet 9:34 (2008) PMID:18433483
